Left side:
- L-2-aminoadipate [L-2-aminoadipate(1−)] (inside): CHEBI:58672; formula C6H10NO4, charge -1; SMILES [NH3+][C@@H](CCCC(=O)[O-])C(=O)[O-]
- 2-oxoglutarate [2-oxoglutarate(2−)] (outside): CHEBI:16810; formula C5H4O5, charge -2; SMILES O=C([O-])CCC(=O)C(=O)[O-]
Right side:
- L-2-aminoadipate [L-2-aminoadipate(1−)] (outside): CHEBI:58672; formula C6H10NO4, charge -1; SMILES [NH3+][C@@H](CCCC(=O)[O-])C(=O)[O-]
- 2-oxoglutarate [2-oxoglutarate(2−)] (inside): CHEBI:16810; formula C5H4O5, charge -2; SMILES O=C([O-])CCC(=O)C(=O)[O-]
Reaction SMILES (left to right): [NH3+][C@@H](CCCC(=O)[O-])C(=O)[O-].O=C([O-])CCC(=O)C(=O)[O-]>>[NH3+][C@@H](CCCC(=O)[O-])C(=O)[O-].O=C([O-])CCC(=O)C(=O)[O-]
Status: approved, transport across a membrane, chemically balanced.

Enzymes curated in Swiss-Prot (6 proteins, 6 organisms):
- Homo sapiens (Human): SLC25A21, Mitochondrial 2-oxodicarboxylate carrier (Q9BQT8; experimental; PMID:11083877)
- Bos taurus (Bovine): SLC25A21, Mitochondrial 2-oxodicarboxylate carrier (A0JN87; by similarity)
- Dictyostelium discoideum (Social amoeba): mcfT, Probable mitochondrial 2-oxodicarboxylate carrier (Q55GE2; by similarity)
- Mus musculus (Mouse): Slc25a21, Mitochondrial 2-oxodicarboxylate carrier (Q8BZ09; by similarity)
- Pongo abelii (Sumatran orangutan) (Pongo pygmaeus abelii): SLC25A21, Mitochondrial 2-oxodicarboxylate carrier (Q5RFB7; by similarity)
- Rattus norvegicus (Rat): Slc25a21, Mitochondrial 2-oxodicarboxylate carrier (Q99JD3; by similarity)

Literature: PMID:11083877

These participants make up RHEA:71747: L-2-aminoadipate(in) + 2-oxoglutarate(out) = L-2-aminoadipate(out) + 2-oxoglutarate(in)
